ModelSEED biochemistry: compounds

N-Feruloyltyramine (cpd01761): formula C18H19NO4, charge 0, mass 313.0; SMILES COc1cc(/C=C/C(=O)NCCc2ccc(O)cc2)ccc1O; InChIKey NPNNKDMSXVRADT-WEVVVXLNSA-N; synonyms (2E)-3-(4-hydroxy-3-methoxyphenyl)-N-[2-(4-hydroxyphenyl)ethyl]prop-2-enamide; Moupinamide; N-[(E)-feruloyl]tyramine; feruloyltyramine; trans-N-Feruloyltyramine; KEGG C02717; MetaCyc CPD-440; ChEBI 17818; reaction: Feruloyl-CoA + Tyramine <=> CoA + H+ + N-Feruloyltyramine (rxn01718)
N-Methyl-L-alanine (cpd01764): formula C4H9NO2, charge 0, mass 103.0; SMILES C[NH2+][C@@H](C)C(=O)[O-]; InChIKey GDFAOVXKHJXLEI-VKHMYHEASA-N; synonyms (2S)-2-(methylazaniumyl)propanoate; N-methylalanine; N-methylalanine zwitterion; KEGG C02721; MetaCyc CPD-298; ChEBI 58175; reaction: H2O + NADP + N-Methyl-L-alanine <=> NADPH + Pyruvate + H+ + Methanamine (rxn01158)
N-Methylhexanamide (cpd01765): formula C7H15NO, charge 0, mass 129.0; SMILES CCCCCC(=O)NC; InChIKey RSPBQSYWXAROOO-UHFFFAOYSA-N; synonyms N-methylcaproamide; KEGG C02722; MetaCyc N-METHYLHEXANAMIDE; ChEBI 15860; reaction: H2O + N-Methylhexanamide <=> Methanamine + Hexanoate (rxn02584)
N-Methylpyridinium (cpd01767): formula C6H8N, charge 1, mass 94.0; SMILES C[n+]1ccccc1; InChIKey PQBAWAQIRZIWIV-UHFFFAOYSA-N; synonyms 1-Methylpyridinium; 1-methylpyridinium; KEGG C02724; MetaCyc CPD-393; ChEBI 15761; reaction: S-Adenosyl-L-methionine + Pyridine <=> S-Adenosyl-homocysteine + N-Methylpyridinium (rxn02054)
N3'-Acetylneomycin (cpd01768): formula C25H53N6O14, charge 5, mass 661.0; SMILES CC(=O)NC1CC([NH3+])C(O)C(O[C@@H]2O[C@H](CO)[C@@H](OC3OC(C[NH3+])C(O)C(O)C3[NH3+])[C@H]2O)C1OC1OC(C[NH3+])C(O)C(O)C1[NH3+]; InChIKey GDIGCFFRSPUIEB-ASFNGMDNSA-S; KEGG C02725
N4-Phosphoagmatine (cpd01769): formula C5H15N4O3P, charge 0, mass 209.0; SMILES NC(=[NH2+])NCCCCNP(=O)([O-])O; InChIKey UYYDRBKHPQBWOH-UHFFFAOYSA-N; synonyms (4-{[amino(iminio)methyl]amino}butyl)phosphoramidoate; Agmatine phosphate; N(4)-phosphoagmatine; N(4)-phosphonatoagmatine; N(4)-phosphonatoagmatine anion; Phosphoagmatine; KEGG C02726; MetaCyc CPD-492; ChEBI 58119; reaction: ADP + H+ + N4-Phosphoagmatine => ATP + Agmatine (rxn01030)
N6-Methyl-L-lysine (cpd01771): formula C7H17N2O2, charge 1, mass 161.0; SMILES C[NH2+]CCCC[C@H]([NH3+])C(=O)[O-]; InChIKey PQNASZJZHFPQLE-LURJTMIESA-O; synonyms (2S)-2-ammonio-6-(methylammonio)hexanoate; (2S)-2-azaniumyl-6-(methylazaniumyl)hexanoate; N(6)-methyl-L-lysine; N(6)-methyl-L-lysinium; N(6)-methyl-L-lysinium cation; KEGG C02728; MetaCyc CPD-304; ChEBI 58202; reaction: H2O + O2 + N6-Methyl-L-lysine => H2O2 + L-Lysine + Formaldehyde (rxn00434)
Psychosine sulfate (cpd01778): formula C24H47NO10S, charge 0, mass 541.0; SMILES CCCCCCCCCCCCC/C=C/[C@@H](O)[C@@H]([NH3+])CO[C@@H]1O[C@H](COS(=O)(=O)[O-])[C@H](O)[C@H](O)[C@H]1O; InChIKey UIEYIJKBVSNMMH-PIIMIWFASA-N; synonyms (2S,3R,4E)-2-azaniumyl-3-hydroxyoctadec-4-en-1-yl 6-O-sulfonato-beta-D-galactopyranoside; 6-O-sulfo-beta-D-galactosyl-(1<->1)-sphing-4-enine; KEGG C02744; MetaCyc CPD-518; ChEBI 58170; reaction: Adenosine 3-5-bisphosphate + H+ + Psychosine sulfate => 3-phosphoadenylylsulfate + Psychosine (rxn02628)
Reduced-(S)-usnate (cpd01779): formula C18H17O7, charge -1, mass 345.0; SMILES CC(=O)c1c(O)c(C)c(O)c2c1OC1CC(=O)[C-](C(C)=O)C(=O)C21C; InChIKey IGOFKZDGWKCWQK-UHFFFAOYSA-N; KEGG C02747
Sinapoyltartronate (cpd01780): formula C14H12O9, charge -2, mass 324.0; SMILES COc1cc(/C=C/C(=O)OC(C(=O)[O-])C(=O)[O-])cc(OC)c1O; InChIKey BILXTXFCLYPNMR-ONEGZZNKSA-L; synonyms (E)-sinapoyltartronate; 2-sinapoyltartronate; [(2E)-3-(4-hydroxy-3,5-dimethoxyphenyl)prop-2-enoyloxy]propanedioate; sinapoyltartronate dianion; KEGG C02750; MetaCyc SINAPOYLTARTRONATE; ChEBI 57680; reaction: Sinapoyl-CoA + Tartronic acid <=> CoA + Sinapoyltartronate (rxn02787)
enol-Phenylpyruvate (cpd01784): formula C9H7O3, charge -1, mass 163.0; SMILES O=C([O-])/C(O)=C/c1ccccc1; InChIKey DEDGUGJNLNLJSR-VURMDHGXSA-M; synonyms 2-Hydroxy-3-phenylpropenoate; enol-Phenylpyruvic acid; enol-alpha-Ketohydrocinnamic acid; KEGG C02763; MetaCyc ENOL-PHENYLPYRUVATE; reaction: Phenylpyruvate <=> enol-Phenylpyruvate (rxn01004)
(R)-Ureidoglycolate (cpd01786): formula C3H6N2O4, charge 0, mass 133.0; SMILES NC(=O)NC(=O)C(O)O; InChIKey YTYINDVURLPRHP-UHFFFAOYSA-N; synonyms (+)-Ureidoglycolate; Ureidoglycolate; Ureidoglycolic acid; KEGG C02766
Diketopiperazine (cpd01790): formula C4H6N2O2, charge 0, mass 114.0; SMILES O=C1CNC(=O)CN1; InChIKey BXRNXXXXHLBUKK-UHFFFAOYSA-N; synonyms 2,5-Diazacyclohexane-1,4-dione; 2,5-Dioxopiperazine; 2,5-Piperazinedione; 2,5-dioxopiperazine; 2,5-piperazinedione; Glycine anhydride; cyclo-(Gly-Gly); cycloglycylglycine; KEGG C02777; MetaCyc DIOXOPIPERAZINE; ChEBI 16535; reaction: H2O + Diketopiperazine <=> Glycylglycine (rxn02700)
2-Deoxy-L-arabinose (cpd01796): formula C5H10O4, charge 0, mass 134.0; SMILES O[C@@H]1C[C@@H](O)[C@@H](O)CO1; InChIKey ZVQAVWAHRUNNPG-WISUUJSJSA-N; KEGG C02783; BiGG drib
2-Fluorobenzoyl-CoA (cpd01797): formula C28H35FN7O17P3S, charge -4, mass 886.0; SMILES CC(C)(COP(=O)([O-])OP(=O)([O-])OC[C@H]1O[C@@H](n2cnc3c(N)ncnc32)[C@H](O)[C@@H]1OP(=O)([O-])[O-])[C@@H](O)C(=O)NCCC(=O)NCCSC(=O)c1ccccc1F; InChIKey JJZDBMQDENLSBH-TYHXJLICSA-J; KEGG C02784
3-Fluorobenzoyl-CoA (cpd01802): formula C28H35FN7O17P3S, charge -4, mass 886.0; SMILES CC(C)(COP(=O)([O-])OP(=O)([O-])OC[C@H]1O[C@@H](n2cnc3c(N)ncnc32)[C@H](O)[C@@H]1OP(=O)([O-])[O-])[C@@H](O)C(=O)NCCC(=O)NCCSC(=O)c1cccc(F)c1; InChIKey SHBNFVMHAFFMNY-TYHXJLICSA-J; KEGG C02792
2-Hydroxy-vitamin K (cpd01803): formula C31H48O3, charge 0, mass 468.0; SMILES C/C(=C\CC1C(=O)c2ccccc2C(=O)C1(C)O)CCC[C@H](C)CCC[C@H](C)CCCC(C)C; InChIKey IGFQNNFYQDCUDR-HXAIZWIWSA-N; synonyms 2-Hydroxy-2-methyl-3-phytyl-2,3-dihydronaphthoquinone; 2-hydroxy-2-methyl-3-phytyl-2,3-dihydronaphthoquinone; KEGG C02793; MetaCyc CPD-21535; reaction: Oxidized dithiothreitol + 2-Hydroxy-vitamin K <=> Dithiothreitol + Vitamin K1 oxide (rxn04063)
3-Methyleneoxindole (cpd01805): formula C9H7NO, charge 0, mass 145.0; SMILES C=C1C(=O)Nc2ccccc21; InChIKey IGXUUWYVUGBMFT-UHFFFAOYSA-N; synonyms 3-methylene-1,3-dihydro-2H-indol-2-one; 3-methylene-1H-indol-2-one; 3-methylidene-1,3-dihydro-2H-indol-2-one; KEGG C02796; MetaCyc 3-METHYLENEOXINDOLE; ChEBI 17920; reaction: NADPH + H+ + 3-Methyleneoxindole => NADP + 3-Methyloxindole (rxn02763)
4,5-Dioxopentanoate (cpd01809): formula C5H5O4, charge -1, mass 129.0; SMILES O=CC(=O)CCC(=O)[O-]; InChIKey YHUFRVYVNKGICT-UHFFFAOYSA-M; synonyms 4,5-dioxovalerate; 4-Oxoglutarate semialdehyde; 4-ketoglutarate semialdehyde; 4-oxoglutarate semialdehyde; diketovalerate; KEGG C02800; MetaCyc CPD-473; ChEBI 58055; reaction: Pyruvate + 5-Aminolevulinate <=> L-Alanine + 4,5-Dioxopentanoate (rxn01628)
p-Nitroacetophenone (cpd01812): formula C8H7NO3, charge 0, mass 165.0; SMILES CC(=O)c1ccc([N+](=O)[O-])cc1; InChIKey YQYGPGKTNQNXMH-UHFFFAOYSA-N; synonyms 4'-nitroacetophenone; 4-Nitroacetophenone; 4-nitroacetophenone; acetophenone, 4'-nitro-; ethanone, 1-(4-nitrophenyl)-; methyl-p-nitrophenyl ketone; p-acetylnitrobenzene; p-nitrophenyl methyl ketone; KEGG C02803; MetaCyc CPD-10547
5-Hydroxypentanoate (cpd01813): formula C5H9O3, charge -1, mass 117.0; SMILES O=C([O-])CCCCO; InChIKey PHOJOSOUIAQEDH-UHFFFAOYSA-M; synonyms 5-hydroxypentanoic acid; 5-hydroxyvalerate; KEGG C02804; MetaCyc 5-HYDROXYPENTANOATE; ChEBI 16230; reaction: Acetyl-CoA + 5-Hydroxypentanoate <=> Acetate + 5-Hydroxypentanoyl-CoA (rxn02848)
5-Oxoprolyl-peptide (cpd01814): formula C9H10N3O5R2, charge -1, mass 185.0; synonyms Pyroglutamyl-peptide; Pyrrolidone-carboxyl-peptide; Pyrrolidone-carboxylyl-peptide; KEGG C02805; reaction: L-Glutaminyl-peptide <=> NH3 + 5-Oxoprolyl-peptide (rxn02849)
8-Hydroxykaempferol (cpd01815): formula C15H9O7, charge -1, mass 300.0; SMILES O=c1c(O)c(-c2ccc(O)cc2)oc2c(O)c([O-])cc(O)c12; InChIKey ZDOTZEDNGNPOEW-UHFFFAOYSA-M; synonyms herbacetin; KEGG C02806; MetaCyc CPD-14867; reaction: S-Adenosyl-L-methionine + 8-Hydroxykaempferol <=> S-Adenosyl-homocysteine + H+ + Sexangularetin (rxn48209)
Acetylblasticidin S (cpd01817): formula C19H28N8O6, charge 0, mass 464.0; SMILES CC(=O)NC(CCN(C)C(N)=[NH2+])CC(=O)N[C@H]1C=C[C@H](n2ccc(N)nc2=O)O[C@@H]1C(=O)[O-]; InChIKey KKMQGSAQSNGBOY-GVLGWVKGSA-N; KEGG C02808
Alditol 6-phosphate (cpd01819): formula C6H13O9P, charge -2, mass 261.0; SMILES O=P([O-])([O-])OCC(O)C(O)C(O)C(O)CO; InChIKey GACTWZZMVMUKNG-UHFFFAOYSA-L; synonyms Hexitol 1-phosphate; KEGG C02810
Ascorbate 2-sulfate (cpd01821): formula C6H7O9S, charge -1, mass 254.0; SMILES O=C1O[C@H](C(O)CO)C(O)=C1OS(=O)(=O)[O-]; InChIKey XDBMXUKHMOFBPJ-URVZRBSTSA-M; KEGG C02812
Chlordecone alcohol (cpd01823): formula C10H2Cl10O, charge 0, mass 488.0; SMILES OC1C2(Cl)C3(Cl)C4(Cl)C(Cl)(Cl)C5(Cl)C3(Cl)C1(Cl)C5(Cl)C24Cl; InChIKey MBEIHNKADVMCJM-UHFFFAOYSA-N; synonyms 1,1a,3,3a,4,5,5,5a,5b,6-decachlorooctahydro-1H-1,3,4-(methanetriyl)cyclobuta[cd]pentalen-2-ol; 1,2,3,4,6,7,8,9,10,10-decachloropentacyclo[5.3.0.0(2,6).0(3,9).0(4,8)]decan-5-ol; reduced kepone; KEGG C02817; MetaCyc CHLORDECONE-ALCOHOL; ChEBI 17184; reaction: NADP + Chlordecone alcohol <=> NADPH + H+ + Kepone (rxn02637)
Cortell (cpd01824): formula C23H32O6, charge 0, mass 404.0; SMILES CC(=O)OCC(=O)[C@@]1(O)CC[C@H]2[C@@H]3CC=C4CC(=O)CC[C@]4(C)[C@H]3[C@@H](O)C[C@@]21C; InChIKey XNMUPDICNYMLBM-JZYPGELDSA-N; synonyms 11beta,17-dihydroxy-3,20-dioxopregn-4-en-21-yl acetate; 11beta-cortisol acetate; 21-O-acetylcortisol; Cortisol 21-acetate; Hydrocortisone acetate; cortisol 21-acetate; cortisol acetate; hydrocortisone 21-acetate; KEGG C02821; MetaCyc CPD-417; ChEBI 17609; reaction: Acetyl-CoA + Cortisol <=> CoA + Cortell (rxn02036)
Cortisol 21-sulfate (cpd01825): formula C21H29O8S, charge -1, mass 441.0; SMILES C[C@]12CCC(=O)C=C1CC[C@@H]1[C@@H]2[C@@H](O)C[C@@]2(C)[C@H]1CC[C@]2(O)C(=O)COS(=O)(=O)[O-]; InChIKey JOVLCJDINAUYJW-VWUMJDOOSA-M; synonyms 11beta,17-dihydroxy-3,20-dioxopregn-4-en-21-yl sulfate; cortisol 21-sulfate anion; KEGG C02822; MetaCyc CPD-517; ChEBI 57782; reaction: 3-phosphoadenylylsulfate + Cortisol <=> Adenosine 3-5-bisphosphate + H+ + Cortisol 21-sulfate (rxn02037)
Cylamic acid (cpd01827): formula C6H12NO3S, charge -1, mass 178.0; SMILES O=S(=O)([O-])NC1CCCCC1; InChIKey HCAJEUSONLESMK-UHFFFAOYSA-M; synonyms Cyclohexylamide sulfate; Cyclohexylsulfamate; Cyclohexylsulfamic acid; cyclohexylsulfamate; KEGG C02824; MetaCyc CPD-1124; ChEBI 57592; reaction: H2O + Cylamic acid => Sulfate + Cyclohexanamine (rxn01866)
D-Phe-Pro-Arg-CH2Cl (cpd01830): formula C21H33ClN6O3, charge 2, mass 451.0; SMILES NC(=[NH2+])NCCC[C@@H](NC(=O)[C@H]1CCCN1C(=O)[C@H]([NH3+])Cc1ccccc1)C(=O)CCl; InChIKey KWPACVJPAFGBEQ-BRWVUGGUSA-P; KEGG C02828
N-Ethylglycocyamine (cpd01836): formula C8H17NO5, charge 0, mass 207.0; SMILES CC/N=C/[C@H](O)[C@@H](O)[C@H](O)[C@H](O)CO; InChIKey CTNBESGEKMCKRZ-AACCOFLISA-N; KEGG C02852
N-Furfurylformamide (cpd01837): formula C6H7NO2, charge 0, mass 125.0; SMILES O=CNCc1ccco1; InChIKey RAZUCHVCRRKTKX-UHFFFAOYSA-N; KEGG C02854
N-Phospho-D-lombricine (cpd01838): formula C6H14N4O9P2, charge -2, mass 348.0; SMILES [NH2+]=C(NCCOP(=O)([O-])OC[C@@H]([NH3+])C(=O)[O-])NP(=O)([O-])[O-]; InChIKey QOYUHKALUMVCHB-SCSAIBSYSA-L; KEGG C02855; reaction: ATP + D-Lombricine <=> ADP + H+ + N-Phospho-D-lombricine (rxn02620)
N3'-Acetylapramycin (cpd01839): formula C23H47N5O12, charge 4, mass 585.0; SMILES C[NH2+]C1C(OC2OC(CO)C([NH3+])C(O)C2O)OC2CC([NH3+])C(OC3C(NC(C)=O)CC([NH3+])C(O)C3O)OC2C1O; InChIKey WPYGZUFJDVMACM-UHFFFAOYSA-R; KEGG C02856
O-Butanoylcarnitine (cpd01840): formula C11H21NO4, charge 0, mass 231.0; SMILES CCCC(=O)OC(CC(=O)[O-])C[N+](C)(C)C; InChIKey QWYFHHGCZUCMBN-UHFFFAOYSA-N; synonyms 3-(butanoyloxy)-4-(trimethylazaniumyl)butanoate; O-butyrylcarnitine; butanoyl DL-carnitine; butyrylcarnitine; KEGG C02862; MetaCyc CPD-25634